glycine betaine biosynthesis I (Gram-negative bacteria)

Organisms with evidence: Homo sapiens, Sinorhizobium meliloti 1021, Hordeum vulgare, Pseudomonas aeruginosa, Escherichia coli str. K-12 substr. MG1655, Chromohalobacter israelensis, Arabidopsis thaliana, Bacillus subtilis, Aspergillus fumigatus A1163, Spinacia oleracea
Source: MetaCyc

Identifier: BETSYN-PWY
Pathway class: Betaine Biosynthesis
Expected taxonomic range: Pseudomonadota

Steps:
1. choline + an oxidized unknown electron carrier <=> betaine aldehyde + a reduced unknown electron carrier (EC 1.1.99.1; CHD-RXN)
   enzyme: choline dehydrogenase [Homo sapiens], encoded by CHDH (Q8NE62)
   enzyme: choline dehydrogenase [Sinorhizobium meliloti], encoded by betA (R00947); located in membrane
   enzyme: choline monooxygenase [Hordeum vulgare], encoded by CMO (B5UAE1)
   enzyme: choline dehydrogenase, gene not recorded
   enzyme: choline dehydrogenase [Pseudomonas aeruginosa], encoded by betA (PA5372); inhibited by Hg2+, Mn2+, Cu2+, Ag+, iodoacetate, p-chloromercuribenzoate
   enzyme: choline dehydrogenase [Escherichia coli], encoded by betA (b0311); located in cytosol, inner membrane (sensu Gram-negative Bacteria)
   enzyme: choline dehydrogenase [Chromohalobacter salexigens], encoded by betA
2. betaine aldehyde + NAD+ + H2O <=> 2 H+ + glycine betaine + NADH (EC 1.2.1.8; BADH-RXN)
   enzyme: betaine aldehyde dehydrogenase [Arabidopsis thaliana], encoded by ALDH10A9 (At3g48170); located in peroxisome
   enzyme: betaine aldehyde dehydrogenase [Hordeum vulgare], encoded by BADH (Q40024)
   enzyme: betaine aldehyde dehydrogenase [Escherichia coli], encoded by betB (b0312); activated by K+; inhibited by choline (competitive), acetaldehyde (competitive), phenylacetaldehyde (competitive), benzaldehyde (competitive), 3-methylbutanal (competitive), D-glyceraldehyde (competitive), N-dimethylethanolamine (competitive), p-chloromercuribenzoate, N-monomethylethanolamine (competitive), trimethylacetaldehyde (competitive), butyrylcholine (competitive), tetramethylammonium (competitive), Zn2+, Hg2+; located in cytosol
   enzyme: betaine aldehyde dehydrogenase [Sinorhizobium meliloti], encoded by betB (R00948)
   enzyme: betaine aldehyde dehydrogenase [Homo sapiens], encoded by ALDH7A1 (P49419)
   enzyme: betaine aldehyde dehydrogenase, gene not recorded
   enzyme: betaine aldehyde dehydrogenase [Bacillus subtilis], encoded by gbsA (BSU31060); cofactors: NADP+, NAD+; activated by K+ (allosteric), L-proline (allosteric), glycine betaine (allosteric)
   enzyme: betaine aldehyde dehydrogenase [Aspergillus fumigatus A1163], encoded by BADH (B0YA56); located in cytosol
   enzyme: betaine aldehyde dehydrogenase [Spinacia oleracea], encoded by gbsA

Genes (8): CHDH, betA, CMO, ALDH10A9, BADH, betB, ALDH7A1, gbsA
